Curated model of A. baumannii AB0057 (BioModels MODEL2406250011): Unassigned
Organism: Acinetobacter baumannii AB0057
6 reactions and 10 genes.

- ATP + proton + propionate => Propinol adenylate + Diphosphate in the cytoplasm. Propanoate:CoA ligase (AMP-forming) irreversible, encoded by g.1744.peg.2738.
- Propinol adenylate + Coenzyme A <=> AMP + proton + Propanoyl-CoA in the cytoplasm. Propinol adenylate:CoA ligase (AMP-forming) Propanoate metabolism EC:6.2.1.17 EC:6.2.1.1, encoded by g.1744.peg.2738.
- D-Glyceraldehyde + Water + Nicotinamide adenine dinucleotide <=> D-glycerate + 2 proton + Nicotinamide adenine dinucleotide - reduced in the cytoplasm. D-Glyceraldehyde:NAD+ Oxidoreductase Ec:1.2.1.3, encoded by g.1744.peg.1649 or g.1744.peg.1403 or g.1744.peg.706 or g.1744.peg.16 or g.1744.peg.1796.
- ATP + D-glycerate => 3-Phospho-D-glycerate + ADP + proton in the cytoplasm. ATP:(R)-Glycerate 3-Phosphotransferase Ec:2.7.1.31, encoded by g.1744.peg.2179 or g.1744.peg.2797.
- Isocitrate + Nicotinamide adenine dinucleotide phosphate <=> oxalatosuccinate(3-) + proton + Nicotinamide adenine dinucleotide phosphate - reduced in the cytoplasm. Isocitrate:NADP+ oxidoreductase (decarboxylating) Citrate cycle (TCA cycle) EC:1.1.1.42, encoded by g.1744.peg.2025 or g.1744.peg.2916.
- oxalatosuccinate(3-) + proton => 2-Oxoglutarate + carbon dioxide in the cytoplasm. Oxalosuccinate:NADP+ oxidoreductase (decarboxylating) Citrate cycle (TCA cycle) EC:1.1.1.42, encoded by g.1744.peg.2916 or g.1744.peg.2025.